Pathway figure: EPH receptors crosstalk with EMT-related signaling pathways
Paper: The role of EPH receptors in cancer-related epithelial-mesenchymal transition. Rui-Xin Li, et al. Chin J Cancer. 2014 May;33(5):231-240. PMC4026543, Figure 2
Text mining of the figure suggests these Homo sapiens genes: EPHB3, EPHA2, RAC1, CTNNB1, ELK1, CDH1, EPHB4

Caption: EPH receptors initiate forward signaling to promote cancer progression via the MAPK signaling pathway in both ligand-dependent and ligand-independent manners. EPHRIN-mediated reverse signaling also contributes to tumorigenicity by inhibiting apoptosis. The Wnt/β-catenin signaling pathway promotes tumor progression by up-regulating EPHB4 and down-regulating EPHB2, whereas EPHB3 inhibits the Wnt signaling pathway. EPHA2 promotes EMT through the Wnt/β-catenin signaling pathway. CBP, cyclic AMP-responsive related binding protein; ECM, extracellular matrix; ERK, extracellular regulated protein kinase; NF-κβ, nuclear factor kappa-light-chain-enhancer of activated B cell; MAPK, mitogen-activated protein kinase; mTORC1, mammalian target of rapamycin (mTOR) complex 1; PI3K, phosphatidylinositol 3-kinase; Red P, phosphorylation; RTKs, receptor tyrosine kinases; TCF, T-cell factor.
